Pathway figure: Pathway overrepresentation and gene ontology analysis of cisplatin-induced significantly deregulated proteins
Paper: Identification of Proteins Deregulated by Platinum-Based Chemotherapy as Novel Biomarkers and Therapeutic Targets in Non-Small Cell Lung Cancer. Sarah-Louise Ryan, et al. Front Oncol. 2021;11:615967. PMC7991912, F2
Text mining of the figure suggests these Homo sapiens genes: SH3BGRL3, MT-TA, ELF4, FASN, RPL35, RPL6, RPL17, RPS14, RPL29, RPL13, RPSA, RPL7, RPS20, RPL36, AARS1, RPL23A, PHGDH
Text mining of the figure suggests these Mus musculus genes: Sh3bgrl3, mt-Ta, Elf4, Fasn, Rpl35, Rpl6, Rpl17, Rps14, Rpl29, Rpl13, Rpsa, Rpl7, Rps20, Rpl36, Aars1, Rpl23a, mc, Mcm2, Phgdh

Caption: Pathway overrepresentation and gene ontology analysis of cisplatin-induced significantly deregulated proteins. (A) Top 10 canonical pathways identified by Ingenuity pathway analysis associated with cisplatin response ranked by significance (-log10P value) and predicted pathway activation or inhibition indicated by Z-score. (B) Gene ontology enrichment analysis assessed by Gene ontology (GO) biological processes with functional networks visualized using ClueGo. GO biological process terms listed as nodes with genes belonging to each term represented. Node size represents the term enrichment significance. (C) Kyoto encyclopedia of genes and genomes (KEGG) enrichment analyses assessing gene ontology with functional networks visualized using ClueGo. KEGG terms listed as nodes with genes belonging to each term represented. Node size represents the term enrichment significance. (D) Top five molecular and cellular functions identified by Ingenuity pathway analysis (IPA) ranked by P value range and listing the number of molecules identified.
